Scheme of RCC1 function regulation via the EGFR/PI3K/Akt pathway in D
The Gene Encoding the RCC1 (Regulator of Chromosome Condensation 1) Protein in Drosophila melanogaster and Homo sapiens. Vera A. Turtapkina, et al. Int J Mol Sci. 2025 Dec;26(23). PMC12691783, F21

The scheme of RCC1 function regulation via the EGFR/PI3K/Akt pathway in D. melanogaster and H. sapiens

Possible Drosophila melanogaster genes, matched automatically to the figure's text: Ran, Egfr, Akt, RanBP3, Rcc1
Possible Homo sapiens genes, matched automatically to the figure's text: RAN, EGFR, RANBP3, RCC1
